Curated chemical-gene interactions, Comparative Toxicogenomics Database (part 1 of 2)
Organism: Homo sapiens

The compound binds to protein:
- A1CF, AAMP, ABHD12B, ABHD5, ACOX1, ACSBG1, ADAT3, ADH1B, ADH5, ADPGK, ADSL, AHCYL2, AKR1A1, AKR1C1, AKR1C2, AKR1C3, AKR1C4, AKR7A3, ALDH1A1, ALDH1A3, ALDH4A1, ALDOC, ALKBH4, AMD1, ANKHD1, ANKRD20A5P, ANKRD39, ANKRD40, ANKS1A, ANXA11, ANXA2R, ANXA9, AP2B1, APOE, APTX, ARFGAP3, ARL8B, ARPC3, ASB11, ASB9, ASRGL1, ATP6V1E1, AURKC, BABAM1, BCAR1, BCCIP, BCL2L12, BDH2, BIRC7, CA3, CALB2, CARS1, CASP4, CBLN4, CC2D2B, CCDC6, CCDC92, CCT7, CCT8, CDNF, CELA1, CENPP, CHORDC1, CLIC3, CNNM4, CNOT9, CORO6, COX6B2, CPNE1, CPNE6, CRABP1, CRBN, CRIP1, CRLF3, CRYGN, CTBP1, CTF1, CTH, CTSL, CYGB, CYP2D6, CYP3A43, CZIB, DARS1, DCTD, DCUN1D3, DDI2, DDT, DDX1, DFFA, DFFB, DHRS1, DNAJA4, DNAJB11, DNAJC7, DNMT3L, DOK3, DPH2, DYNC2I2, EEF1AKMT1, EEF1B2, EEF1D, EEF1E1, EFCAB13, EIF4B, EXOC5, EXOSC5, FAM9C, FERD3L, FGL1, FKBP5, FNDC11, FSCN1, FST, FTH1, G6PD, GALE, GALK1, GALK2, GAPDH, GART, GAS2, GAS8-AS1, GBP5, GCK, GDI1, GDI2, GFUS, GGA1, GGA3, GKN1, GLTP, GLUL, GMPS, GOLPH3, GOPC, GPD1, GPKOW, GPR119, GSC, GSDMC, GSN, GSTM5, GSTZ1, HACL1, HAGH, HARS1, HARS2, HENMT1, HK1 (PMID 26598702)
- HK2, HNMT, HSD3B2, HYKK, IDNK, IGFBP2, IGHA1, IGHV1-69, IGKC, IGKV1-5, IGL, IGLV3-21, IGLV3-25, IL38, IL1RN, IL36A, IL3RA, ILKAP, JOSD2, KCTD5, KCTD9, KHK, KLHL14, KLHL32, KRTAP19-1, LASP1, LGALSL, LIMD1, LITAF, LPAR4, LRRK1, LSM12, LYPLA2, MAP2K2, MAPK11, MAT2B, MCM2, MCM7, MDFI, MDH1, MED1, MESD, METAP1, METTL1, MICU3, MIF, MRPL37, MSH2, MT1G, MT1H, MT1JP, MT1X, MT2A, MT3, MTAP, MTF2, MTFR1L, MYBPH, NABP1, NANP, NANS, NAPB, NAPG, NBPF4, NDOR1, NPHP4, NPLOC4, NSDHL, NTAQ1, NUBP1, NUDT10, NUDT12, NUDT4, ODC1, OLIG2, OPTN, OVOL2, PABPC4, PACSIN2, PAK2, PCBP1, PCBP2, PCDH17, PCSK7, PDCD2, PFN2, PFN4, PGD, PGK1, PGM1, PGM3, PHB1, PHGDH, PHOSPHO2, PHYHIPL, PIGH, PIP4P1, PKNOX2, PLA2G6, PLA2R1, PLCD1, PLEKHM2, PML, POLD1, PPIL3, PPM1A, PRCC, PRMT5, PRNP, PRPS2, PSMB6, PSMC3, PSMD3, PSMD7, RAB17, RAB2B, RABL3, RAD23A, RAP1GDS1, RBM12, RBP1, RBP2, RMI2, RNF144A, RNH1, RNPEP, ROMO1, RP2, RPF2, RPS6KB2, RPSA, RRM1, RUVBL1, RUVBL2, SAT2, SBSN, SCARB2, SCIN, SCLY, SENP1, SEPTIN2, SGTB, SH3D19, SH3GL2, SIRT5, SLC45A4, SMPDL3A, SMR3A, SNX12, SPACA9 (PMID 26598702)
- SPDYC, SPEG, SPINT1, SPR, SPRR2G, SPRR3, SPRYD7, SRI, STAT4, STIP1, STOML2, STUB1, SYNJ2BP, TAGLN, TENT5C, TERF2IP, TES, THOC3, THOP1, TIGAR, TKT, TLE5, TMEM128, TMEM130, TNNT2, TOMM34, TOX4, TPI1, TPM3P9, TPMT, TPO, TRIM10, TRIM27, TRUB1, TSPAN31, TTC1, TYMP, TYW3, UBA5, UBE2D2, UBE2Z, VCF2, VPS37B, WIPF1, YKT6, YPEL5, ZHX3, ZNF213, ZNF428, ZNF576, ZNF641, ZNF81, ZPR1, ZSCAN2 (PMID 26598702)
- KAT5 (PMID 28837777)

Interactions in context:
- Arsenic Trioxide inhibits the reaction [the compound binds to A1CF protein] (PMID 26598702)
- Arsenic Trioxide inhibits the reaction [the compound binds to AAMP protein] (PMID 26598702)
- Arsenic Trioxide inhibits the reaction [the compound binds to ABHD12B protein] (PMID 26598702)
- Arsenic Trioxide inhibits the reaction [the compound binds to ABHD5 protein] (PMID 26598702)
- Arsenic Trioxide inhibits the reaction [the compound binds to ACOX1 protein] (PMID 26598702)
- Arsenic Trioxide inhibits the reaction [the compound binds to ACSBG1 protein] (PMID 26598702)
- Arsenic Trioxide inhibits the reaction [the compound binds to ADAT3 protein] (PMID 26598702)
- Arsenic Trioxide inhibits the reaction [the compound binds to ADH1B protein] (PMID 26598702)
- Arsenic Trioxide inhibits the reaction [the compound binds to ADH5 protein] (PMID 26598702)
- Dimercaprol inhibits the reaction [the compound binds to ADPGK protein] (PMID 26598702)
- Arsenic Trioxide inhibits the reaction [the compound binds to ADSL protein] (PMID 26598702)
- Arsenic Trioxide inhibits the reaction [the compound binds to AHCYL2 protein] (PMID 26598702)
- Arsenic Trioxide inhibits the reaction [the compound binds to AKR1A1 protein] (PMID 26598702)
- Arsenic Trioxide inhibits the reaction [the compound binds to AKR1C1 protein] (PMID 26598702)
- Arsenic Trioxide inhibits the reaction [the compound binds to AKR1C2 protein] (PMID 26598702)
- Arsenic Trioxide inhibits the reaction [the compound binds to AKR1C3 protein] (PMID 26598702)
- Arsenic Trioxide inhibits the reaction [the compound binds to AKR1C4 protein] (PMID 26598702)
- Arsenic Trioxide inhibits the reaction [the compound binds to AKR7A3 protein] (PMID 26598702)
- Arsenic Trioxide inhibits the reaction [the compound binds to ALDH1A1 protein] (PMID 26598702)
- Arsenic Trioxide inhibits the reaction [the compound binds to ALDH1A3 protein] (PMID 26598702)
- Arsenic Trioxide inhibits the reaction [the compound binds to ALDH4A1 protein] (PMID 26598702)
- Arsenic Trioxide inhibits the reaction [the compound binds to ALDOC protein] (PMID 26598702)
- Arsenic Trioxide inhibits the reaction [the compound binds to ALKBH4 protein] (PMID 26598702)
- Arsenic Trioxide inhibits the reaction [the compound binds to AMD1 protein] (PMID 26598702)
- Arsenic Trioxide inhibits the reaction [the compound binds to ANKHD1 protein] (PMID 26598702)
- Arsenic Trioxide inhibits the reaction [the compound binds to ANKRD20A5P protein] (PMID 26598702)
- Arsenic Trioxide inhibits the reaction [the compound binds to ANKRD39 protein] (PMID 26598702)
- Arsenic Trioxide inhibits the reaction [the compound binds to ANKRD40 protein] (PMID 26598702)
- Arsenic Trioxide inhibits the reaction [the compound binds to ANKS1A protein] (PMID 26598702)
- Arsenic Trioxide inhibits the reaction [the compound binds to ANXA11 protein] (PMID 26598702)
- Arsenic Trioxide inhibits the reaction [the compound binds to ANXA2R protein] (PMID 26598702)
- Arsenic Trioxide inhibits the reaction [the compound binds to ANXA9 protein] (PMID 26598702)
- Arsenic Trioxide inhibits the reaction [the compound binds to AP2B1 protein] (PMID 26598702)
- Arsenic Trioxide inhibits the reaction [the compound binds to APOE protein] (PMID 26598702)
- Arsenic Trioxide inhibits the reaction [the compound binds to APTX protein] (PMID 26598702)
- Arsenic Trioxide inhibits the reaction [the compound binds to ARFGAP3 protein] (PMID 26598702)
- Arsenic Trioxide inhibits the reaction [the compound binds to ARL8B protein] (PMID 26598702)
- Arsenic Trioxide inhibits the reaction [the compound binds to ARPC3 protein] (PMID 26598702)
- Arsenic Trioxide inhibits the reaction [the compound binds to ASB11 protein] (PMID 26598702)
- Arsenic Trioxide inhibits the reaction [the compound binds to ASB9 protein] (PMID 26598702)
- Arsenic Trioxide inhibits the reaction [the compound binds to ASRGL1 protein] (PMID 26598702)
- Arsenic Trioxide inhibits the reaction [the compound binds to ATP6V1E1 protein] (PMID 26598702)
- Arsenic Trioxide inhibits the reaction [the compound binds to AURKC protein] (PMID 26598702)
- Arsenic Trioxide inhibits the reaction [the compound binds to BABAM1 protein] (PMID 26598702)
- Arsenic Trioxide inhibits the reaction [the compound binds to BCAR1 protein] (PMID 26598702)
- Arsenic Trioxide inhibits the reaction [the compound binds to BCCIP protein] (PMID 26598702)
- Arsenic Trioxide inhibits the reaction [the compound binds to BCL2L12 protein] (PMID 26598702)
- Arsenic Trioxide inhibits the reaction [the compound binds to BDH2 protein] (PMID 26598702)
- Arsenic Trioxide inhibits the reaction [the compound binds to BIRC7 protein] (PMID 26598702)
- Arsenic Trioxide inhibits the reaction [the compound binds to CA3 protein] (PMID 26598702)
- Arsenic Trioxide inhibits the reaction [the compound binds to CALB2 protein] (PMID 26598702)
- Arsenic Trioxide inhibits the reaction [the compound binds to CARS1 protein] (PMID 26598702)
- Arsenic Trioxide inhibits the reaction [the compound binds to CASP4 protein] (PMID 26598702)
- Arsenic Trioxide inhibits the reaction [the compound binds to CBLN4 protein] (PMID 26598702)
- Arsenic Trioxide inhibits the reaction [the compound binds to CC2D2B protein] (PMID 26598702)
- Arsenic Trioxide inhibits the reaction [the compound binds to CCDC6 protein] (PMID 26598702)
- Arsenic Trioxide inhibits the reaction [the compound binds to CCDC92 protein] (PMID 26598702)
- Arsenic Trioxide inhibits the reaction [the compound binds to CCT7 protein] (PMID 26598702)
- Arsenic Trioxide inhibits the reaction [the compound binds to CCT8 protein] (PMID 26598702)
- Arsenic Trioxide inhibits the reaction [the compound binds to CDNF protein] (PMID 26598702)
- Arsenic Trioxide inhibits the reaction [the compound binds to CELA1 protein] (PMID 26598702)
- Arsenic Trioxide inhibits the reaction [the compound binds to CENPP protein] (PMID 26598702)
- Arsenic Trioxide inhibits the reaction [the compound binds to CHORDC1 protein] (PMID 26598702)
- Arsenic Trioxide inhibits the reaction [the compound binds to CLIC3 protein] (PMID 26598702)
- Arsenic Trioxide inhibits the reaction [the compound binds to CNNM4 protein] (PMID 26598702)
- Arsenic Trioxide inhibits the reaction [the compound binds to CNOT9 protein] (PMID 26598702)
- Arsenic Trioxide inhibits the reaction [the compound binds to CORO6 protein] (PMID 26598702)
- Arsenic Trioxide inhibits the reaction [the compound binds to COX6B2 protein] (PMID 26598702)
- Arsenic Trioxide inhibits the reaction [the compound binds to CPNE1 protein] (PMID 26598702)
- Arsenic Trioxide inhibits the reaction [the compound binds to CPNE6 protein] (PMID 26598702)
- Arsenic Trioxide inhibits the reaction [the compound binds to CRABP1 protein] (PMID 26598702)
- Arsenic Trioxide inhibits the reaction [the compound binds to CRBN protein] (PMID 26598702)
- Arsenic Trioxide inhibits the reaction [the compound binds to CRIP1 protein] (PMID 26598702)
- Arsenic Trioxide inhibits the reaction [the compound binds to CRLF3 protein] (PMID 26598702)
- Arsenic Trioxide inhibits the reaction [the compound binds to CRYGN protein] (PMID 26598702)
- Arsenic Trioxide inhibits the reaction [the compound binds to CTBP1 protein] (PMID 26598702)
- Arsenic Trioxide inhibits the reaction [the compound binds to CTF1 protein] (PMID 26598702)
- Arsenic Trioxide inhibits the reaction [the compound binds to CTH protein] (PMID 26598702)
- Arsenic Trioxide inhibits the reaction [the compound binds to CTSL protein] (PMID 26598702)
- Arsenic Trioxide inhibits the reaction [the compound binds to CYGB protein] (PMID 26598702)
- Arsenic Trioxide inhibits the reaction [the compound binds to CYP2D6 protein] (PMID 26598702)
- Arsenic Trioxide inhibits the reaction [the compound binds to CYP3A43 protein] (PMID 26598702)
- Arsenic Trioxide inhibits the reaction [the compound binds to CZIB protein] (PMID 26598702)
- Arsenic Trioxide inhibits the reaction [the compound binds to DARS1 protein] (PMID 26598702)
- Arsenic Trioxide inhibits the reaction [the compound binds to DCTD protein] (PMID 26598702)
- Arsenic Trioxide inhibits the reaction [the compound binds to DCUN1D3 protein] (PMID 26598702)
- Arsenic Trioxide inhibits the reaction [the compound binds to DDI2 protein] (PMID 26598702)
- Arsenic Trioxide inhibits the reaction [the compound binds to DDT protein] (PMID 26598702)
- Arsenic Trioxide inhibits the reaction [the compound binds to DDX1 protein] (PMID 26598702)
- Arsenic Trioxide inhibits the reaction [the compound binds to DFFA protein] (PMID 26598702)
- Arsenic Trioxide inhibits the reaction [the compound binds to DFFB protein] (PMID 26598702)
- Arsenic Trioxide inhibits the reaction [the compound binds to DHRS1 protein] (PMID 26598702)
- Arsenic Trioxide inhibits the reaction [the compound binds to DNAJA4 protein] (PMID 26598702)
- Arsenic Trioxide inhibits the reaction [the compound binds to DNAJB11 protein] (PMID 26598702)
- Arsenic Trioxide inhibits the reaction [the compound binds to DNAJC7 protein] (PMID 26598702)
- Arsenic Trioxide inhibits the reaction [the compound binds to DNMT3L protein] (PMID 26598702)
- Arsenic Trioxide inhibits the reaction [the compound binds to DOK3 protein] (PMID 26598702)
- Arsenic Trioxide inhibits the reaction [the compound binds to DPH2 protein] (PMID 26598702)
- Arsenic Trioxide inhibits the reaction [the compound binds to DYNC2I2 protein] (PMID 26598702)
- Arsenic Trioxide inhibits the reaction [the compound binds to EEF1AKMT1 protein] (PMID 26598702)
- Arsenic Trioxide inhibits the reaction [the compound binds to EEF1B2 protein] (PMID 26598702)
- Arsenic Trioxide inhibits the reaction [the compound binds to EEF1D protein] (PMID 26598702)
- Arsenic Trioxide inhibits the reaction [the compound binds to EEF1E1 protein] (PMID 26598702)
- Arsenic Trioxide inhibits the reaction [the compound binds to EFCAB13 protein] (PMID 26598702)
- Arsenic Trioxide inhibits the reaction [the compound binds to EIF4B protein] (PMID 26598702)
- Arsenic Trioxide inhibits the reaction [the compound binds to EXOC5 protein] (PMID 26598702)
- Arsenic Trioxide inhibits the reaction [the compound binds to EXOSC5 protein] (PMID 26598702)
- Arsenic Trioxide inhibits the reaction [the compound binds to FAM9C protein] (PMID 26598702)
- the compound inhibits the reaction [arsenite binds to FANCL protein] (PMID 28535027)
- Arsenic Trioxide inhibits the reaction [the compound binds to FERD3L protein] (PMID 26598702)
- Arsenic Trioxide inhibits the reaction [the compound binds to FGL1 protein] (PMID 26598702)
- Arsenic Trioxide inhibits the reaction [the compound binds to FKBP5 protein] (PMID 26598702)
- Arsenic Trioxide inhibits the reaction [the compound binds to FNDC11 protein] (PMID 26598702)
- Arsenic Trioxide inhibits the reaction [the compound binds to FSCN1 protein] (PMID 26598702)
- Arsenic Trioxide inhibits the reaction [the compound binds to FST protein] (PMID 26598702)
- Arsenic Trioxide inhibits the reaction [the compound binds to FTH1 protein] (PMID 26598702)
- Arsenic Trioxide inhibits the reaction [the compound binds to G6PD protein] (PMID 26598702)
- Arsenic Trioxide inhibits the reaction [the compound binds to GALE protein] (PMID 26598702)
- Arsenic Trioxide inhibits the reaction [the compound binds to GALK1 protein] (PMID 26598702)
- Arsenic Trioxide inhibits the reaction [the compound binds to GALK2 protein] (PMID 26598702)
- Arsenic Trioxide inhibits the reaction [the compound binds to GAPDH protein] (PMID 26598702)
- Arsenic Trioxide inhibits the reaction [the compound binds to GART protein] (PMID 26598702)
- Arsenic Trioxide inhibits the reaction [the compound binds to GAS2 protein] (PMID 26598702)
- Arsenic Trioxide inhibits the reaction [the compound binds to GAS8-AS1 protein] (PMID 26598702)
- Arsenic Trioxide inhibits the reaction [the compound binds to GBP5 protein] (PMID 26598702)
- Arsenic Trioxide inhibits the reaction [the compound binds to GCK protein] (PMID 26598702)
- Arsenic Trioxide inhibits the reaction [the compound binds to GDI1 protein] (PMID 26598702)
- Arsenic Trioxide inhibits the reaction [the compound binds to GDI2 protein] (PMID 26598702)
- Arsenic Trioxide inhibits the reaction [the compound binds to GFUS protein] (PMID 26598702)
- Arsenic Trioxide inhibits the reaction [the compound binds to GGA1 protein] (PMID 26598702)
- Arsenic Trioxide inhibits the reaction [the compound binds to GGA3 protein] (PMID 26598702)
- Arsenic Trioxide inhibits the reaction [the compound binds to GKN1 protein] (PMID 26598702)
- Arsenic Trioxide inhibits the reaction [the compound binds to GLTP protein] (PMID 26598702)
- Arsenic Trioxide inhibits the reaction [the compound binds to GLUL protein] (PMID 26598702)
- Arsenic Trioxide inhibits the reaction [the compound binds to GMPS protein] (PMID 26598702)
- Arsenic Trioxide inhibits the reaction [the compound binds to GOLPH3 protein] (PMID 26598702)
- Arsenic Trioxide inhibits the reaction [the compound binds to GOPC protein] (PMID 26598702)
- Arsenic Trioxide inhibits the reaction [the compound binds to GPD1 protein] (PMID 26598702)
- Arsenic Trioxide inhibits the reaction [the compound binds to GPKOW protein] (PMID 26598702)
- Arsenic Trioxide inhibits the reaction [the compound binds to GPR119 protein] (PMID 26598702)
- Arsenic Trioxide inhibits the reaction [the compound binds to GSC protein] (PMID 26598702)
- Arsenic Trioxide inhibits the reaction [the compound binds to GSDMC protein] (PMID 26598702)
- Arsenic Trioxide inhibits the reaction [the compound binds to GSN protein] (PMID 26598702)
- Arsenic Trioxide inhibits the reaction [the compound binds to GSTM5 protein] (PMID 26598702)
- Arsenic Trioxide inhibits the reaction [the compound binds to GSTZ1 protein] (PMID 26598702)
- Arsenic Trioxide inhibits the reaction [the compound binds to HACL1 protein] (PMID 26598702)
- Arsenic Trioxide inhibits the reaction [the compound binds to HAGH protein] (PMID 26598702)
- Arsenic Trioxide inhibits the reaction [the compound binds to HARS1 protein] (PMID 26598702)
- Arsenic Trioxide inhibits the reaction [the compound binds to HARS2 protein] (PMID 26598702)
- Arsenic Trioxide inhibits the reaction [the compound binds to HENMT1 protein] (PMID 26598702)
- Arsenic Trioxide inhibits the reaction [the compound binds to HK1 protein] (PMID 26598702)
- Arsenic Trioxide inhibits the reaction [the compound binds to HK2 protein] (PMID 26598702)
- Dimercaprol inhibits the reaction [the compound binds to HK2 protein] (PMID 26598702)
- Arsenic Trioxide inhibits the reaction [the compound binds to HNMT protein] (PMID 26598702)
- Arsenic Trioxide inhibits the reaction [the compound binds to HSD3B2 protein] (PMID 26598702)
- Arsenic Trioxide inhibits the reaction [the compound binds to HYKK protein] (PMID 26598702)
- Arsenic Trioxide inhibits the reaction [the compound binds to IDNK protein] (PMID 26598702)
- Arsenic Trioxide inhibits the reaction [the compound binds to IGFBP2 protein] (PMID 26598702)
- Arsenic Trioxide inhibits the reaction [the compound binds to IGHA1 protein] (PMID 26598702)
- Arsenic Trioxide inhibits the reaction [the compound binds to IGHV1-69 protein] (PMID 26598702)
- Arsenic Trioxide inhibits the reaction [the compound binds to IGKC protein] (PMID 26598702)
- Arsenic Trioxide inhibits the reaction [the compound binds to IGKV1-5 protein] (PMID 26598702)
- Arsenic Trioxide inhibits the reaction [the compound binds to IGL protein] (PMID 26598702)
- Arsenic Trioxide inhibits the reaction [the compound binds to IGLV3-21 protein] (PMID 26598702)
- Arsenic Trioxide inhibits the reaction [the compound binds to IGLV3-25 protein] (PMID 26598702)
- Arsenic Trioxide inhibits the reaction [the compound binds to IL1F10 protein] (PMID 26598702)
- Arsenic Trioxide inhibits the reaction [the compound binds to IL1RN protein] (PMID 26598702)

Compound: 4-aminophenylarsenoxide (MeSH C032642)
